Protein pupylation in Mycobacterium tuberculosis (strain F11)

Class: Protein modification

Member: Pup--protein ligase, gene pafA (TBFG_12132), UniProt A5WP74, EC 6.3.1.19
  ATP + [prokaryotic ubiquitin-like protein]-L-glutamate + [protein]-L-lysine = ADP + phosphate + N(6)-([prokaryotic ubiquitin-like protein]-gamma-L-glutamyl)-[protein]-L-lysine.
  Evidence for the pathway: by sequence model
